# Operon: Periplasmic Binding Protein Inner Membrane Protein Controlled by araC III (SMP0002200, PW002268)

Organism: Escherichia coli
Category: Protein

## Description
The periplasmic binding protein inner membrane protein operon is a polycystronic operon consisting of araF, araG, and araH. This operon's transcription is controlled either by a CRP-cAMP DNA-binding transcriptional dual regulator binding to a a site 42 bp upstream of the transcription start site, or by a bound AraC which binds either to 70, 91, 145 or 166 bp upstream of the transcription start site

## Proteins
DNA-directed RNA polymerase subunit beta (rpoB, P0A8V2); DNA-directed RNA polymerase subunit beta' (rpoC, P0A8T7); AraC-Arabinose DNA-binding transcriptional activator (araC, P0A9E0); RNA polymerase, sigma 70 (sigma D) factor (rpoD, P00579); DNA-directed RNA polymerase subunit alpha (rpoA, P0A7Z4)

## Steps
1. AraC-Arabinose DNA-binding transcriptional activator (araC) => AraC-Arabinose DNA-binding transcriptional activator (araC) (the change is not specified)
2. RNA polymerase sigma 70 (rpoC, rpoB, rpoA, rpoD) => RNA polymerase sigma 70 (rpoC, rpoB, rpoA, rpoD) (the change is not specified)
3. RNA polymerase sigma 70 (rpoC, rpoB, rpoA, rpoD) => Promoter + RNA polymerase sigma 70 (rpoC, rpoB, rpoA, rpoD)